Persistent Newcastle disease virus infection in bladder cancer cells is associated with putative pro-survival and anti-viral transcriptomic changes
Persistent Newcastle disease virus infection in bladder cancer cells is associated with putative pro-survival and anti-viral transcriptomic changes. Lee-Chin Chan, et al. BMC Cancer. 2021;21:625. PMC8161962, F5

Network of gene interactions identified by IPA. The network is displayed graphically as nodes (genes) and edges (the biological relationships between nodes). The network shows that EPAS1 is an important regulator gene that controls the expression of multiple genes. Most of the genes within the network are associated with the Wnt/β-catenin signalling pathway. Nodes coloured in red indicates upregulated expression while nodes coloured in green indicates downregulated expression. (QIAGEN Inc., https://www.qiagenbioinformatics.com/products/ingenuity-pathway-analysis)

Text mining of the figure suggests these Homo sapiens genes: KLK6, AXIN2, EFNB1, MIA, LEF1, CLDN1, INHBB, SP5, CDH1, CKMT2, CDH2, SLC2A1, PRKD1, EPAS1, NKD1, ARG2, CDH3, SOX4, GLS, GJA1, SULF2, CEMIP, FGF19, SPRY2, HTATIP2
